a beta-D-GalNAc-(1->3)-alpha-D-Gal-(1->3)-[alpha-L-Fuc-(1->2)]-beta-D-Gal-(1->4)-beta-D-GlcNAc derivative + H2O = an alpha-D-Gal-(1->3)-[alpha-L-Fuc-(1->2)]-beta-D-Gal-(1->4)-beta-D-GlcNAc derivative + N-acetyl-D-galactosamine
Rhea reaction RHEA:82815

Participants:
- a beta-D-GalNAc-(1->3)-alpha-D-Gal-(1->3)-[alpha-L-Fuc-(1->2)]-beta-D-Gal-(1->4)-beta-D-GlcNAc derivative [β-D-GalNAc-(1→3)-α-D-Gal-(1→3)-[α-L-Fuc-(1→2)]-β-D-Gal-(1→4)-β-D-GlcNAc]: CHEBI:232507; formula C34H57N2O25R, charge 0; SMILES *O[C@@H]1O[C@H](CO)[C@@H](O[C@@H]2O[C@H](CO)[C@H](O)[C@H](O[C@H]3O[C@H](CO)[C@H](O)[C@H](O[C@@H]4O[C@H](CO)[C@H](O)[C@H](O)[C@H]4NC(C)=O)[C@H]3O)[C@H]2O[C@@H]2O[C@@H](C)[C@@H](O)[C@@H](O)[C@@H]2O)[C@H](O)[C@H]1NC(C)=O
- H2O [water]: CHEBI:15377; formula H2O, charge 0; SMILES O
- an alpha-D-Gal-(1->3)-[alpha-L-Fuc-(1->2)]-beta-D-Gal-(1->4)-beta-D-GlcNAc derivative [α-D-Gal-(1→3)-[α-L-Fuc-(1→2)]-β-D-Gal-(1→4)-β-D-GlcNAc]: CHEBI:232508; formula C26H44NO20R, charge 0; SMILES *O[C@@H]1O[C@H](CO)[C@@H](O[C@@H]2O[C@H](CO)[C@H](O)[C@H](O[C@H]3O[C@H](CO)[C@H](O)[C@H](O)[C@H]3O)[C@H]2O[C@@H]2O[C@@H](C)[C@@H](O)[C@@H](O)[C@@H]2O)[C@H](O)[C@H]1NC(C)=O
- N-acetyl-D-galactosamine: CHEBI:28037; formula C8H15NO6, charge 0; SMILES CC(=O)N[C@H]1C(O)O[C@H](CO)[C@H](O)[C@@H]1O
Reaction SMILES (left to right): *O[C@@H]1O[C@H](CO)[C@@H](O[C@@H]2O[C@H](CO)[C@H](O)[C@H](O[C@H]3O[C@H](CO)[C@H](O)[C@H](O[C@@H]4O[C@H](CO)[C@H](O)[C@H](O)[C@H]4NC(C)=O)[C@H]3O)[C@H]2O[C@@H]2O[C@@H](C)[C@@H](O)[C@@H](O)[C@@H]2O)[C@H](O)[C@H]1NC(C)=O.[H]O[H]>>*O[C@@H]1O[C@H](CO)[C@@H](O[C@@H]2O[C@H](CO)[C@H](O)[C@H](O[C@H]3O[C@H](CO)[C@H](O)[C@H](O)[C@H]3O)[C@H]2O[C@@H]2O[C@@H](C)[C@@H](O)[C@@H](O)[C@@H]2O)[C@H](O)[C@H]1NC(C)=O.CC(=O)N[C@H]1C(O)O[C@H](CO)[C@H](O)[C@@H]1O
Status: approved, chemically balanced.

Enzymes curated in Swiss-Prot (1 proteins, 1 organisms):
- Akkermansia muciniphila (strain ATCC BAA-835 / DSM 22959 / JCM 33894 / BCRC 81048 / CCUG 64013 / CIP 107961 / Muc): Amuc_0868, Beta-N-acetylhexosaminidase Amuc_0868 (B2UQG6; physiological direction left-to-right; experimental; PMID:38684911)

Literature: PMID:38684911
